A drug

Properties:
* Formula: C24H26N2O4
* Exact mass: 406.1893
* Mol weight: 406.47

Efficacy:
* Antihypertensive, alpha1/beta-Adrenergic receptor antagonist

Diseases:
* Hypertension

Targets:
* ADRA1
* ADRB1
* ADRB2

Pathways of the targets:
* Calcium signaling pathway (hsa04020)
* cGMP-PKG signaling pathway (hsa04022)
* cAMP signaling pathway (hsa04024)
* Neuroactive ligand-receptor interaction (hsa04080)
* Adrenergic signaling in cardiomyocytes (hsa04261)
* Vascular smooth muscle contraction (hsa04270)
* Dilated cardiomyopathy (hsa05414)

Metabolism:
* Enzyme: CYP2D6, CYP2C9, CYP3A4, CYP1A2, CYP2E1

Interactions:
* Transporter inhibition: ABCB1

Class:
* Cardiovascular agent
* DG01466  Adrenergic receptor antagonist
* DG03180  alpha1 and beta-Adrenergic receptor antagonist
* DG03231  Antihypertensive
* DG03180  alpha1 and beta-Adrenergic receptor antagonist
* Metabolizing enzyme substrate
* DG01892  CYP1A2 substrate
* DG01642  CYP2C9 substrate
* DG01644  CYP2D6 substrate
* DG02855  CYP2E1 substrate
* DG01633  CYP3A/CYP3A4 substrate
* DG02913  CYP3A4 substrate
* Transporter inhibitor
* DG01622  ABCB1 inhibitor

Name of this drug: Carvedilol (JP18/USP/INN)
KEGG drug D00255
Also called: Artist (TN); Coreg (TN)

Products:
* CARVEDILOL (A-S Medication Solutions), CARVEDILOL (A-S Medication Solutions), CARVEDILOL (A-S Medication Solutions), CARVEDILOL (A-S Medication Solutions), CARVEDILOL (A-S Medication Solutions), CARVEDILOL (A-S Medication Solutions), CARVEDILOL (A-S Medication Solutions), CARVEDILOL (A-S Medication Solutions), CARVEDILOL (A-S Medication Solutions), CARVEDILOL (A-S Medication Solutions), CARVEDILOL (A-S Medication Solutions), CARVEDILOL (A-S Medication Solutions), CARVEDILOL (A-S Medication Solutions), CARVEDILOL (Advagen Pharma Limited), CARVEDILOL (Advagen Pharma), CARVEDILOL (American Health Packaging), CARVEDILOL (Aphena Pharma Solutions - Tennessee), CARVEDILOL (Aphena Pharma Solutions - Tennessee), CARVEDILOL (Aurobindo Pharma Limited), CARVEDILOL (Bayshore Pharmaceuticals LLC), CARVEDILOL (BluePoint Laboratories), CARVEDILOL (Bryant Ranch Prepack), CARVEDILOL (Bryant Ranch Prepack), CARVEDILOL (Bryant Ranch Prepack), CARVEDILOL (Bryant Ranch Prepack), CARVEDILOL (Bryant Ranch Prepack), CARVEDILOL (Bryant Ranch Prepack), CARVEDILOL (Bryant Ranch Prepack), CARVEDILOL (Bryant Ranch Prepack), CARVEDILOL (Bryant Ranch Prepack), CARVEDILOL (Bryant Ranch Prepack), CARVEDILOL (Bryant Ranch Prepack), CARVEDILOL (Bryant Ranch Prepack), CARVEDILOL (Bryant Ranch Prepack), CARVEDILOL (Cardinal Health 107), CARVEDILOL (Coupler LLC), CARVEDILOL (Direct_Rx), CARVEDILOL (Direct_Rx), CARVEDILOL (Dr. Reddy's Laboratories Limited), CARVEDILOL (Glenmark Pharmaceuticals), CARVEDILOL (Golden State Medical Supply), CARVEDILOL (Legacy Pharmaceutical Packaging), CARVEDILOL (Major Pharmaceuticals), CARVEDILOL (Method Pharmaceuticals), CARVEDILOL (NCS HealthCare of KY), CARVEDILOL (Northwind Health Company), CARVEDILOL (Northwind Health Company), CARVEDILOL (Northwind Health Company), CARVEDILOL (NuCare Pharmaceuticals), CARVEDILOL (NuCare Pharmaceuticals), CARVEDILOL (NuCare Pharmaceuticals), CARVEDILOL (NuCare Pharmaceuticals), CARVEDILOL (NuCare Pharmaceuticals), CARVEDILOL (NuCare Pharmaceuticals), CARVEDILOL (NuCare Pharmaceuticals), CARVEDILOL (PD-Rx Pharmaceuticals), CARVEDILOL (PD-Rx Pharmaceuticals), CARVEDILOL (PD-Rx Pharmaceuticals), CARVEDILOL (PD-Rx Pharmaceuticals), CARVEDILOL (PD-Rx Pharmaceuticals), CARVEDILOL (PD-Rx Pharmaceuticals), CARVEDILOL (PD-Rx Pharmaceuticals), CARVEDILOL (PD-Rx Pharmaceuticals), CARVEDILOL (Preferred Pharmaceuticals), CARVEDILOL (Preferred Pharmaceuticals), CARVEDILOL (Preferred Pharmaceuticals), CARVEDILOL (Preferred Pharmaceuticals), CARVEDILOL (Proficient Rx LP), CARVEDILOL (Proficient Rx LP), CARVEDILOL (Proficient Rx LP), CARVEDILOL (Proficient Rx LP), CARVEDILOL (Proficient Rx LP), CARVEDILOL (Proficient Rx LP), CARVEDILOL (Proficient Rx LP), CARVEDILOL (Proficient Rx LP), CARVEDILOL (Proficient Rx LP), CARVEDILOL (Proficient Rx LP), CARVEDILOL (QPharma), CARVEDILOL (QPharma), CARVEDILOL (Quallent Pharmaceuticals Health LLC), CARVEDILOL (REMEDYREPACK), CARVEDILOL (REMEDYREPACK), CARVEDILOL (REMEDYREPACK), CARVEDILOL (REMEDYREPACK), CARVEDILOL (REMEDYREPACK), CARVEDILOL (REMEDYREPACK), CARVEDILOL (RedPharm Drug), CARVEDILOL (RedPharm Drug), CARVEDILOL (ST. MARY'S MEDICAL PARK PHARMACY), CARVEDILOL (Sandoz), CARVEDILOL (St. Mary's Medical Park Pharmacy), CARVEDILOL (St. Mary's Medical Park Pharmacy), CARVEDILOL (Teva Pharmaceuticals USA), CARVEDILOL (Zydus Lifesciences Limited), CARVEDILOL (Zydus Pharmaceuticals USA)

Classification:
* Anatomical Therapeutic Chemical (ATC) classification > C CARDIOVASCULAR SYSTEM > C07 BETA BLOCKING AGENTS > C07A BETA BLOCKING AGENTS > C07AG Alpha and beta blocking agents > C07AG02 Carvedilol
* USP drug classification > Cardiovascular Agents > Beta-adrenergic Blocking Agents > Beta-adrenergic Blocking Agents, Other > Carvedilol
* Therapeutic category of drugs in Japan > 2  Agents affecting individual organs > 21  Cardiovascular agents > 214  Antihypertensives > 2149  Others
* Drug groups > Cardiovascular agent > DG01466  Adrenergic receptor antagonist > DG03180  alpha1 and beta-Adrenergic receptor antagonist > DG00321  Carvedilol
* Drug groups > Cardiovascular agent > DG03231  Antihypertensive > DG03180  alpha1 and beta-Adrenergic receptor antagonist > DG00321  Carvedilol
* Drug groups > Metabolizing enzyme substrate > DG01892  CYP1A2 substrate > DG00321  Carvedilol
* Drug groups > Metabolizing enzyme substrate > DG01642  CYP2C9 substrate > DG00321  Carvedilol
* Drug groups > Metabolizing enzyme substrate > DG01644  CYP2D6 substrate > DG00321  Carvedilol
* Drug groups > Metabolizing enzyme substrate > DG02855  CYP2E1 substrate > DG00321  Carvedilol
* Drug groups > Metabolizing enzyme substrate > DG01633  CYP3A/CYP3A4 substrate > DG02913  CYP3A4 substrate > DG00321  Carvedilol
* Drug groups > Transporter inhibitor > DG01622  ABCB1 inhibitor > DG00321  Carvedilol
* Drug classes > Cardiovascular agent > DG03231  Antihypertensive
* Target-based classification of drugs > G Protein-coupled receptors > Rhodopsin family > Adrenaline > ADRA1
* Target-based classification of drugs > G Protein-coupled receptors > Rhodopsin family > Adrenaline > ADRB1
* Target-based classification of drugs > G Protein-coupled receptors > Rhodopsin family > Adrenaline > ADRB2
* Drugs listed in the Japanese Pharmacopoeia > Chemicals
* Drug metabolizing enzymes and transporters [br08309.html] > Drug metabolizing enzymes
* Drug metabolizing enzymes and transporters [br08309.html] > Drug transporters
* Pharmacogenomic biomarkers [br08341.html] > Polymorphisms and mutations affecting drug response

Comment:
* Same as: C06875
* Therapeutic category: 2149
* ATC code: C07AG02
* Chemical structure group: DG00321
* Product (DG00321): D00255<JP/US> D03415<US>

Cross-references:
* CAS: 72956-09-3
* PubChem: 7847321
* ChEBI: 3441
* LigandBox: D00255
* NIKKAJI: J33.955E
